Pathway figure: The transsulfuration pathway connects methionine and glutathione biosynthesis
Paper: Transsulfuration Is a Significant Source of Sulfur for Glutathione Production in Human Mammary Epithelial Cells. Andrea D. Belalcázar, et al. ISRN Biochem. 2013;2013:637897. PMC3949734, Figure 1

Caption: The transsulfuration pathway connects methionine and glutathione biosynthesis. In the methionine cycle, methionine forms S-adenosylmethionine which serves as a methyl donor, generating S-adenosyl homocysteine. This is converted to homocysteine, which is subsequently converted back into methionine. Homocysteine has an alternative fate, however. It can be used to produce cystathionine, which is further converted to cysteine. This latter conversion is catalyzed by gamma-cystathionase and inhibited by propargylglycine. Cysteine can then feed glutathione biosynthesis through production of gamma-glutamylcysteine. This step is catalyzed by gamma-glutamylcysteine synthase and inhibited by buthionine sulfoximine.
